N(6)-succinyl-L-lysyl-[protein] (cpd42203) in ModelSEED biochemistry

Formed in:
- Succinyl-CoA + L-lysyl-[protein] <=> CoA + H+ + N(6)-succinyl-L-lysyl-[protein] (rxn49047)
Consumed in:
- H2O + NAD + N(6)-succinyl-L-lysyl-[protein] <=> Nicotinamide + 2''-O-succinyl-ADP-D-ribose + L-lysyl-[protein] (rxn52488)